# bZIP transcription factor complex, BACH1-BACH1
Organism: Homo sapiens
Complex Portal accession: CPX-2720
Assembly: Homodimer

Transcription factor complex which binds to a specific DNA consensus sequence to regulate transcription. Acts as a metabolic driver which inhibits mitochondrial metabolism through transcriptional suppression of mitochondrial membrane genes. and regulating key genes in the citric acid (TCA) cycle, in glucose uptake and in lactate secretion. BACH1 can bind heme, causing it to be released from DNA and undergo nuclear export for ubiquitin-dependent degradation, thus releasing transcription suppression of the BACH1 target gene, heme oxygenase 1.(P09601).

Properties: Dimerization is mediated by the basic leucine-zipper (bZIP) 60-80 amino acid domain, consisting of a highly conserved DNA binding basic region and a more diversified leucine zipper dimerization region. The latter domain adopts an alpha helical structure where leucine, or leucine-like, side chains line up on the same side of the helix and interact with the alpha helix of the leucine zipper of the other family member to enable dimer formation. DNA binding specificity appears to be linked to low-affinity binding sites which guide transcription factors to their cognate target sites.

Gene Ontology: RNA polymerase II transcription regulatory region sequence-specific DNA binding (GO:0000977); DNA-binding transcription factor activity, RNA polymerase II-specific (GO:0000981); nucleus (GO:0005634); regulation of transcription by RNA polymerase II (GO:0006357); RNA polymerase II transcription regulator complex (GO:0090575)

Components:
1. BACH1 (Transcription regulator protein BACH1, UniProt O14867), 2 copies

PDB structures: 2ihc
Evidence: physical interaction evidence used in manual assertion (ECO:0000353); wwpdb:2ihc
References: PMID 33809182, PMID 28186491, PMID 23661758